Secondary metabolite biosynthesis in Talaromyces marneffei (strain ATCC 18224 / CBS 334.59 / QM 7333) (Penicillium marneffei)

Class: Secondary metabolite biosynthesis

Member: Non-reducing polyketide synthase pks11, gene pks11, UniProt B6QK76, EC 2.3.1.-
  Cofactors: pantetheine 4'-phosphate
  Function: Non-reducing polyketide synthase; part of the gene cluster that mediates the biosynthesis of mitorubrinol and mitorubrinic acid, two virulence factors that improve T.marneffei intracellular survival in macrophages (PubMed:23094121). The two polyketide synthases pks12 and pks11 are probably responsible for sequential use in the biosynthesis of mitorubrinol and mitorubrinic acid. The first part of the biosynthesis is probably catalyzed by pks12, which synthesized orsellinic acid. This tetraketide is then used as a starter unit for pks11, which possesses a SAT domain, in the second part of the biosynthesis. Pks11, contains a methyltransferase domain, also served that methylates the products, using a methyl group from S-adenosylmethionine (Probable).
  Evidence for the pathway: experimental (PMID:23094121)
Member: Non-reducing polyketide synthase pks12, gene pks12, UniProt B6QK81, EC 2.3.1.-
  Cofactors: pantetheine 4'-phosphate
  Function: Non-reducing polyketide synthase; part of the gene cluster that mediates the biosynthesis of mitorubrinol and mitorubrinic acid, two virulence factors that improve T.marneffei intracellular survival in macrophages (PubMed:23094121). The two polyketide synthases pks12 and pks11 are probably responsible for sequential use in the biosynthesis of mitorubrinol and mitorubrinic acid. The first part of the biosynthesis is probably catalyzed by pks12, which synthesized orsellinic acid. This tetraketide is then used as a starter unit for pks11, which possesses a SAT domain, in the second part of the biosynthesis. Pks11, contains a methyltransferase domain, also served that methylates the products, using a methyl group from S-adenosylmethionine (Probable).
  Evidence for the pathway: experimental (PMID:23094121)
